Pathway figure: Metabolic map of main pathways affected in HTB-177 and Vero cells
Paper: In Vitro Cytotoxic Activity of Coleus hadiensis Methanolic Extract: Metabolic and Transcriptomic Effects in Lung Cancer Cell Line. Ana L. Valdez-Arellanes, et al. Molecules. 2026 Apr;31(7). PMC13074495, F6
Text mining of the figure suggests these Homo sapiens genes: BRCA2, FANCD2, PSEN1, ATP8A2, WDTC1

Caption: Metabolic map of main pathways affected in HTB-177 and Vero cells. (↑) overproduced, (↓) downproduced, (|) no differences. Blue describes HTB-177, while green describes Vero
